FZD5+LRP5
Organism: Homo sapiens

Ligands in cell-cell communication lists:
1. WNT1 (Proto-oncogene Wnt-1): listed by CellCall (via LIANA), CellChatDB (via LIANA), CellChatDB v2, ICELLNET v2, LIANA consensus, OmniPath ligrecextra; WNT signalling; secreted signaling; KEGG: hsa04310; Wnt pathway; PMID 23209147, 28733458
2. WNT10A (Protein Wnt-10a): listed by CellCall (via LIANA), CellChatDB (via LIANA), CellChatDB v2, ICELLNET v2, LIANA consensus, OmniPath ligrecextra; WNT signalling; secreted signaling; KEGG: hsa04310; Wnt pathway; PMID 23209147, 28733458
3. WNT3 (Proto-oncogene Wnt-3): listed by CellCall (via LIANA), CellChatDB (via LIANA), CellChatDB v2, ICELLNET v2, LIANA consensus, OmniPath ligrecextra; WNT signalling; secreted signaling; KEGG: hsa04310; Wnt pathway; PMID 23209147, 28733458
4. WNT3A (Protein Wnt-3a): listed by CellCall (via LIANA), CellChatDB (via LIANA), CellChatDB v2, ICELLNET v2, LIANA consensus, OmniPath ligrecextra; WNT signalling; secreted signaling; KEGG: hsa04310; Wnt pathway; PMID 23209147, 24032637, 35303793
5. WNT7A (Protein Wnt-7a): listed by CellCall (via LIANA), CellChatDB (via LIANA), CellChatDB v2, ICELLNET v2, LIANA consensus, OmniPath ligrecextra; WNT signalling; secreted signaling; KEGG: hsa04310; Wnt pathway; PMID 23209147, 24032637, 35303793
6. WNT7B (Protein Wnt-7b): listed by CellCall (via LIANA), CellChatDB (via LIANA), CellChatDB v2, ICELLNET v2, LIANA consensus, OmniPath ligrecextra; WNT signalling; secreted signaling; KEGG: hsa04310; Wnt pathway; PMID 23209147, 28733458
7. WNT8A (Protein Wnt-8a): listed by CellCall (via LIANA), CellChatDB (via LIANA), CellChatDB v2, ICELLNET v2, LIANA consensus, OmniPath ligrecextra; WNT signalling; secreted signaling; KEGG: hsa04310; Wnt pathway; PMID 23209147, 28733458
8. WNT8B (Protein Wnt-8b): listed by CellCall (via LIANA), CellChatDB (via LIANA), CellChatDB v2, ICELLNET v2, LIANA consensus, OmniPath ligrecextra; WNT signalling; secreted signaling; KEGG: hsa04310; Wnt pathway; PMID 23209147, 28733458
9. WNT9A (Protein Wnt-9a): listed by CellCall (via LIANA), CellChatDB (via LIANA), CellChatDB v2, ICELLNET v2, LIANA consensus, OmniPath ligrecextra; WNT signalling; secreted signaling; KEGG: hsa04310; Wnt pathway; PMID 23209147, 28733458
10. WNT9B (Protein Wnt-9b): listed by CellCall (via LIANA), CellChatDB (via LIANA), CellChatDB v2, ICELLNET v2, LIANA consensus, OmniPath ligrecextra; WNT signalling; secreted signaling; KEGG: hsa04310; Wnt pathway; PMID 23209147, 28733458
11. WNT10B (Protein Wnt-10b): listed by CellCall (via LIANA), CellChatDB (via LIANA), CellChatDB v2, LIANA consensus, OmniPath ligrecextra; WNT signalling; secreted signaling; KEGG: hsa04310; PMID 23209147
12. WNT16 (Protein Wnt-16): listed by CellCall (via LIANA), CellChatDB (via LIANA), CellChatDB v2, LIANA consensus, OmniPath ligrecextra; WNT signalling; secreted signaling; KEGG: hsa04310; PMID 23209147
13. WNT2 (Protein Wnt-2): listed by CellCall (via LIANA), CellChatDB (via LIANA), CellChatDB v2, LIANA consensus, OmniPath ligrecextra; WNT signalling; secreted signaling; KEGG: hsa04310; PMID 23209147
14. WNT2B (Protein Wnt-2b): listed by CellCall (via LIANA), CellChatDB (via LIANA), CellChatDB v2, LIANA consensus, OmniPath ligrecextra; WNT signalling; secreted signaling; KEGG: hsa04310; PMID 23209147
15. WNT4 (Protein Wnt-4): listed by CellCall (via LIANA), CellChatDB (via LIANA), CellChatDB v2, LIANA consensus, OmniPath ligrecextra; WNT signalling; secreted signaling; KEGG: hsa04310; PMID 23209147
16. WNT6 (Protein Wnt-6): listed by CellCall (via LIANA), CellChatDB (via LIANA), CellChatDB v2, LIANA consensus, OmniPath ligrecextra; WNT signalling; secreted signaling; KEGG: hsa04310; PMID 23209147
17. WNT5B (Protein Wnt-5b): listed by ICELLNET (via LIANA), ICELLNET v2, LIANA consensus; Wnt pathway; PMID 34017835
18. APCDD1 (Protein APCDD1): listed by OmniPath ligrecextra; inhibition
19. BAMBI (BMP and activin membrane-bound inhibitor homolog): listed by OmniPath ligrecextra; stimulation
20. RNF43 (E3 ubiquitin-protein ligase RNF43): listed by OmniPath ligrecextra; inhibition
21. WNT5A (Protein Wnt-5a): listed by ICELLNET v2; Wnt pathway; PMID 24032637, 35303793
22. ZNRF3 (E3 ubiquitin-protein ligase ZNRF3): listed by OmniPath ligrecextra; inhibition